Equation: streptomycin + ATP = streptomycin 3''-phosphate + ADP + H(+)
Left side:
- streptomycin [streptomycin(3+)]: CHEBI:58007; formula C21H42N7O12, charge 3; SMILES C[NH2+][C@@H]1[C@H](O[C@H]2[C@H](O[C@H]3[C@H](O)[C@@H](O)[C@H](NC(N)=[NH2+])[C@@H](O)[C@@H]3NC(N)=[NH2+])O[C@@H](C)[C@]2(O)C=O)O[C@@H](CO)[C@H](O)[C@H]1O
- ATP [ATP(4−)]: CHEBI:30616; formula C10H12N5O13P3, charge -4; SMILES Nc1ncnc2c1ncn2[C@@H]1O[C@H](COP(=O)([O-])OP(=O)([O-])OP(=O)([O-])[O-])[C@@H](O)[C@H]1O
Right side:
- streptomycin 3''-phosphate [streptomycin 3''-phosphate(1+)]: CHEBI:57482; formula C21H41N7O15P, charge 1; SMILES C[NH2+][C@@H]1[C@H](O[C@H]2[C@H](O[C@H]3[C@H](O)[C@@H](O)[C@H](NC(N)=[NH2+])[C@@H](O)[C@@H]3NC(N)=[NH2+])O[C@@H](C)[C@]2(O)C=O)O[C@@H](CO)[C@H](O)[C@H]1OP(=O)([O-])[O-]
- ADP [ADP(3−)]: CHEBI:456216; formula C10H12N5O10P2, charge -3; SMILES Nc1ncnc2c1ncn2[C@@H]1O[C@H](COP(=O)([O-])OP(=O)([O-])[O-])[C@@H](O)[C@H]1O
- H(+) [hydron]: CHEBI:15378; formula H, charge 1; SMILES [H+]
Reaction SMILES (left to right): C[NH2+][C@@H]1[C@H](O[C@H]2[C@H](O[C@H]3[C@H](O)[C@@H](O)[C@H](NC(N)=[NH2+])[C@@H](O)[C@@H]3NC(N)=[NH2+])O[C@@H](C)[C@]2(O)C=O)O[C@@H](CO)[C@H](O)[C@H]1O.NC1=NC=NC2=C1N=CN2[C@@H]1O[C@H](COP(=O)([O-])OP(=O)([O-])OP(=O)([O-])[O-])[C@@H](O)[C@H]1O>>C[NH2+][C@@H]1[C@H](O[C@H]2[C@H](O[C@H]3[C@H](O)[C@@H](O)[C@H](NC(N)=[NH2+])[C@@H](O)[C@@H]3NC(N)=[NH2+])O[C@@H](C)[C@]2(O)C=O)O[C@@H](CO)[C@H](O)[C@H]1OP(=O)([O-])[O-].NC1=NC=NC2=C1N=CN2[C@@H]1O[C@H](COP(=O)([O-])OP(=O)([O-])[O-])[C@@H](O)[C@H]1O.[H+]
Status: approved, chemically balanced.

Enzymes curated in Swiss-Prot (2 proteins, 2 organisms):
- Klebsiella pneumoniae: str (P13082)
- Streptomyces griseus: aphE (P18150)

Literature: PMID:4121456, PMID:2844130, PMID:49000

Enzyme classification: EC 2.7.1.87, streptomycin 3''-kinase
Gene Ontology function: GO:0050299 streptomycin 3''-kinase activity
Cross-references: KEGG R02227; MetaCyc STREPTOMYCIN-3-KINASE-RXN
Rhea entry RHEA:18377.
